Reaction: H(+) [side 1] + ADP [side 1] + sulfonate [side 1] + phosphate [side 1] = ATP [side 1] + sulfonate [side 2] + H2O [side 1]
Mass and charge balanced. Transport between compartments.
Compounds:
- H(+) (MNXM1; mnx:PROTON), H, charge 1, SMILES [H+]
- ADP (MNXM40333; chebi:456216), C10H12N5O10P2, charge -3, SMILES NC1=NC=NC2=C1N=CN2[C@@H]1O[C@H](COP(=O)([O-])OP(=O)([O-])[O-])[C@@H](O)[C@H]1O
- sulfonate (MNXM9129; seedM:cpd16207)
- phosphate (MNXM9; chebi:43474), HO4P, charge -2, SMILES [H]OP(=O)([O-])[O-]
- ATP (MNXM3; chebi:30616), C10H12N5O13P3, charge -4, SMILES NC1=NC=NC2=C1N=CN2[C@@H]1O[C@H](COP(=O)([O-])OP(=O)([O-])OP(=O)([O-])[O-])[C@@H](O)[C@H]1O
- H2O (WATER; mnx:WATER), H2O, charge 0, SMILES [H]O[H]

The same reaction in each source database:
- ModelSEED: H2O [inside] + ATP [inside] + sulfonate [outside] = ADP [inside] + Phosphate [inside] + H+ [inside] + sulfonate [inside]

Names: rbs_561

Source identifiers: ModelSEED rxn11182
MetaNetX MNXR136538
